Pathway figure: Effect of Palrnatine on lipopolysaccharide-induced acute lung injury by inhibiting activation of the Akt/NF‍KB pathway
Paper: Effect of Palrnatine on lipopolysaccharide-induced acute lung injury by inhibiting activation of the Akt/NF‍-κB pathway . Xingchi KAN, et al. J Zhejiang Univ Sci B. 2021 Nov 15;22(11):929-940. PMC8593526, F7

Caption: Schematic summarizing the effect and mechanism of Palrnatine (Pa) on acute lung injury (ALI) in lipopolysaccharide (LPS)-induced RAW264.7 cells. LPS significantly activated protein kinase B (Akt)/nuclear factor-‍κB (NF-‍κB) signaling and promoted the release of inflammatory mediators in cells, which induced ALI. Pa administration significantly alleviated the LPS-induced inflammatory response of ALI by inhibiting Akt/NF-‍κB signaling. Furthermore, Pa may play a protective role by hydrogen bonding with the THR-51 of Akt protein. iNOS: inducible nitric oxide synthase; IL-1β: interleukin-1β.
